Caption: (A) Structure of the NF-κB–IκBα complex to the κB DNA [Protein Data Bank (PDB) ID code 1VKX ()]. The RelA subunit of NF-κB is shown in green, the p50 subunit is shown in cyan, and the κB DNA is shown in (orange). Highlighted in bright pink is the AmC6–pyrene fluorophore, bound to the κB sequence. (B) Structure of the NF-κB–IκBα complex (subunits, coloring, and orientation are the same as in A bound and IκBα (magenta) [PDB ID code 1NFI ()]. The naturally occurring Trp-258 used as the fluorophore to monitor IκBα binding is highlighted in bright pink. (C) Schematic diagram of the NF-κB signaling pathway showing the feedback loop that produces newly synthesized IκBα in purple.
Paper: Direct observation of a transient ternary complex during IκBα-mediated dissociation of NF-κB from DNA. Vera Alverdi, et al. Proc Natl Acad Sci U S A. 2014 Jan 7;111(1):225-230. PMC3890772, F1
Pathway figure: Structure of the NFKB–IKBA complex to the KB DNA [Protein Data Bank (PDB) ID code 1VKX ()]
